Caption: Flower of T. cinerariifolium (A) and biosynthetic pathway of pyrethrins (B). Proposed biosynthetic pathway of pyrethrins. Chrysanthemic acid and pyrethric acid as acid moieties are synthesized from dimethylallyl diphosphates by T. cinerariifolium chrysanthemyl diphosphate synthase (TcCDS), T. cinerariifolium alcohol dehydrogenase 2 (TcADH2), T. cinerariifolium aldehyde dehydrogenase 1 (TcALDH1), T. cinerariifolium chrysanthemol 10-hydroxylase (TcCHH), and T. cinerariifolium 10-carboxychrysanthemic acid 10-methyltransferase (TcCCMT). Pyrethrolone, jasmolone, and cinerolone as alcohol moieties are synthesized from linolenic acid by enzymes related to oxylipin pathway, including T. cinerariifolium jasmone hydroxylase (TcJMH), and unknown enzyme(s). Finally, chrysanthemoyl-CoA (the CoA-activated version of chrysanthemic acid) and pyrethrolone are esterified by T. cinerariifolium GDSL (Gly-Asp-Ser-Leu motif) lipase (TcGLIP) to produce pyrethrin I. Compounds and enzymes are indicated by red and blue text, respectively. Unidentified enzymes are indicated as question marks.
Paper: Draft genome of Tanacetum cinerariifolium, the natural source of mosquito coil. Takanori Yamashiro, et al. Sci Rep. 2019;9:18249. PMC6890757, F1
Pathway figure: Flower of T
